rrnO-16S-trnO-Ile-trnO-Ala-rrnO-23S-rrnO-5S
Bacillus subtilis 168, DBTBS 4.1

Genes; Synonyms; Direction; Genome position; function, COG ID and conserved groups, where given
rrnO-16S; +; 9809..11361; ribosomal RNA-16S
trnO-Ile; +; 11462..11538; transfer RNA-Ile
trnO-Ala; +; 11550..11625; transfer RNA-Ala
rrnO-23S; +; 11707..14634; ribosomal RNA-23S
rrnO-5S; +; 14690..14801; ribosomal RNA-5S
Operon evidence: agrees with ribosomal RNA 5' sequence
Reference: Ogasawara N, et al. (1983), Sogin ML & Pace NR (1976)
Comments:
Binding factor
Regulation; Location; Absolute position; Binding seq.(cis-element); Experimental evidence
SigA; Promoter; -46:+17; 9494..9556; TGTCATAACCCTTTACAGTCATAAAAATTATGGTATAATCATTTCTGTTGTCTTTTTAAAGAC
Ogasawara N, et al. (1983): S1
SigA; Promoter; -45:+18; 9592..9654; CAAAAAAGTATTGACCTAGTTAACTAAAAATGTTACTATTAAGTAGTCGCTTTGAGAGAAGCA
Ogasawara N, et al. (1983): S1
Terminator sequence; Absolute position; Position from stop codon; Free energy [kcal/mol]
Downstream of
TTAAACCCAGCTCAATGAGCTGGGTTTTTTGTTTGTTAA >>>>>>>> <<<<<<<<
rrnO-5S
